Curated chemical-gene interactions, Comparative Toxicogenomics Database
Organism: Homo sapiens

Effects on cell and tissue processes:
- [Ribavirin affects amino acid metabolic process] which results in decreased abundance of the compound, in Lung, Cell Line, Tumor (PMID 36529159)
- [sodium arsenite affects amino acid metabolic process] which results in decreased abundance of the compound, in Hep G2 Cells (PMID 38734222)
- [[Plasticizers co-treated with Cosmetics co-treated with Flame Retardants co-treated with perfluorooctanoic acid co-treated with Phytoestrogens] affects aspartate metabolic process] which affects the abundance of the compound, in MCF-7 Cells (PMID 33325755)
- [Cantharidin affects regulation of cellular metabolic process] which results in decreased abundance of the compound, in Hepatocytes, Cell Line (PMID 32726682)

Compound: N-acetylaspartate (MeSH C000179)
